MNXR146126: reaction in the MetaNetX namespace

Reaction: Phthiocerol precursor bound ACP + CoA = acyl carrier protein + Phthiocerol precursor bound coenzyme A
Not balanced or not checked.
Compounds:
- Phthiocerol precursor bound ACP (MNXM5899; biggM:prephthACP)
- CoA (MNXM727276; chebi:57287), C21H32N7O16P3S, charge -4, SMILES CC(C)(COP(=O)([O-])OP(=O)([O-])OC[C@H]1O[C@@H](N2C=NC3=C2N=CN=C3N)[C@H](O)[C@@H]1OP(=O)([O-])[O-])[C@@H](O)C(=O)NCCC(=O)NCCS
- acyl carrier protein (named as in the source reaction)
- Phthiocerol precursor bound coenzyme A (MNXM92591; biggM:prephthcoa)

The same reaction in each source database:
- BiGG PREPTTA: Coenzyme A + Phthiocerol precursor bound ACP = Acyl carrier protein + Phthiocerol precursor bound coenzyme A
